Phosphatidylcholine biosynthesis: steps and enzymes across species

Class: Phospholipid metabolism. Curated in 78 organisms.

Members:
- Phosphatidylethanolamine N-methyltransferase (EC 2.1.1.17), 60 proteins: a 1,2-diacyl-sn-glycero-3-phosphoethanolamine + S-adenosyl-L-methionine = a 1,2-diacyl-sn-glycero-3-phospho-N-methylethanolamine + S-adenosyl-L-homocysteine + H(+)
- Phosphatidyl-N-methylethanolamine N-methyltransferase (EC 2.1.1.71), 4 proteins: a 1,2-diacyl-sn-glycero-3-phospho-N-methylethanolamine + S-adenosyl-L-methionine = a 1,2-diacyl-sn-glycero-3-phospho-N,N-dimethylethanolamine + S-adenosyl-L-homocysteine + H(+); a 1,2-diacyl-sn-glycero-3-phospho-N,N-dimethylethanolamine + S-adenosyl-L-methionine = a 1,2-diacyl-sn-glycero-3-phosphocholine + S-adenosyl-L-homocysteine + H(+)
- Phosphatidylethanolamine N-methyltransferase (EC 2.1.1.17, 2.1.1.71), 4 proteins: a 1,2-diacyl-sn-glycero-3-phospho-N-methylethanolamine + S-adenosyl-L-methionine = a 1,2-diacyl-sn-glycero-3-phospho-N,N-dimethylethanolamine + S-adenosyl-L-homocysteine + H(+); a 1,2-diacyl-sn-glycero-3-phospho-N,N-dimethylethanolamine + S-adenosyl-L-methionine = a 1,2-diacyl-sn-glycero-3-phosphocholine + S-adenosyl-L-homocysteine + H(+); a 1,2-diacyl-sn-glycero-3-phosphoethanolamine + S-adenosyl-L-methionine = a 1,2-diacyl-sn-glycero-3-phospho-N-methylethanolamine + S-adenosyl-L-homocysteine + H(+); 1,2-di-(9Z-octadecenoyl)-sn-glycero-3-phosphoethanolamine + S-adenosyl-L-methionine = 1,2-di-(9Z-octadecenoyl)-sn-glycero-3-phospho-N-methylethanolamine + S-adenosyl-L-homocysteine + H(+); 1,2-di-(9Z-octadecenoyl)-sn-glycero-3-phospho-N-methylethanolamine + S-adenosyl-L-methionine = 1,2-di-(9Z-octadecenoyl)-sn-glycero-3-phospho-N,N-dimethylethanolamine + S-adenosyl-L-homocysteine + H(+); 1,2-di-(9Z-octadecenoyl)-sn-glycero-3-phospho-N,N-dimethylethanolamine + S-adenosyl-L-methionine = 1,2-di-(9Z-octadecenoyl)-sn-glycero-3-phosphocholine + S-adenosyl-L-homocysteine + H(+); 1,2-di-(9Z,12Z-octadecadienoyl)-sn-glycero-3-phosphoethanolamine + S-adenosyl-L-methionine = 1,2-di-(9Z,12Z-octadecadienoyl)-sn-glycero-3-phospho-N-methylethanolamine + S-adenosyl-L-homocysteine + H(+); 1,2-di-(9Z,12Z-octadecadienoyl)-sn-glycero-3-phospho-N-methylethanolamine + S-adenosyl-L-methionine = 1,2-di-(9Z,12Z-octadecadienoyl)-sn-glycero-3-phospho-N,N-dimethylethanolamine + S-adenosyl-L-homocysteine + H(+); 1,2-di-(9Z,12Z-octadecadienoyl)-sn-glycero-3-phospho-N,N-dimethylethanolamine + S-adenosyl-L-methionine = 1,2-di-(9Z,12Z-octadecadienoyl)-sn-glycero-3-phosphocholine + S-adenosyl-L-homocysteine + H(+); 1,2-di-(9Z,12Z,15Z-octadecatrienoyl)-sn-glycero-3-phosphoethanolamine + S-adenosyl-L-methionine = 1,2-di-(9Z,12Z,15Z-octadecatrienoyl)-sn-glycero-3-phospho-N-methylethanolamine + S-adenosyl-L-homocysteine + H(+); 1,2-di-(9Z,12Z,15Z-octadecatrienoyl)-sn-glycero-3-phospho-N-methylethanolamine + S-adenosyl-L-methionine = 1,2-di-(9Z,12Z,15Z-octadecatrienoyl)-sn-glycero-3-phospho-N,N-dimethylethanolamine + S-adenosyl-L-homocysteine + H(+); 1,2-di-(9Z,12Z,15Z-octadecatrienoyl)-sn-glycero-3-phospho-N,N-dimethylethanolamine + S-adenosyl-L-methionine = 1,2-di-(9Z,12Z,15Z-octadecatrienoyl)-sn-glycero-3-phosphocholine + S-adenosyl-L-homocysteine + H(+); 1-hexadecanoyl-2-(4Z,7Z,10Z,13Z,16Z,19Z-docosahexaenoyl)-sn-glycero-3-phosphoethanolamine + S-adenosyl-L-methionine = 1-hexadecanoyl-2-(4Z,7Z,10Z,13Z,16Z,19Z-docosahexaenoyl)-sn-glycero-3-phospho-N-methylethanolamine + S-adenosyl-L-homocysteine + H(+); 1-hexadecanoyl-2-(4Z,7Z,10Z,13Z,16Z,19Z-docosahexaenoyl)-sn-glycero-3-phospho-N-methylethanolamine + S-adenosyl-L-methionine = 1-hexadecanoyl-2-(4Z,7Z,10Z,13Z,16Z,19Z-docosahexaenoyl)-sn-glycero-3-phospho-N,N-dimethylethanolamine + S-adenosyl-L-homocysteine + H(+); 1-hexadecanoyl-2-(4Z,7Z,10Z,13Z,16Z,19Z-docosahexaenoyl)-sn-glycero-3-phospho-N,N-dimethylethanolamine + S-adenosyl-L-methionine = 1-hexadecanoyl-2-(4Z,7Z,10Z,13Z,16Z,19Z-docosahexaenoyl)-sn-glycero-3-phosphocholine + S-adenosyl-L-homocysteine + H(+)
- Phosphatidylethanolamine N-methyltransferase 1 (EC 2.1.1.17), 1 protein: a 1,2-diacyl-sn-glycero-3-phosphoethanolamine + S-adenosyl-L-methionine = a 1,2-diacyl-sn-glycero-3-phospho-N-methylethanolamine + S-adenosyl-L-homocysteine + H(+)
- Phosphatidylethanolamine N-methyltransferase 2 (EC 2.1.1.17), 1 protein: a 1,2-diacyl-sn-glycero-3-phosphoethanolamine + S-adenosyl-L-methionine = a 1,2-diacyl-sn-glycero-3-phospho-N-methylethanolamine + S-adenosyl-L-homocysteine + H(+)
- Phosphatidyl-N-methylethanolamine N-methyltransferase (EC 2.1.1.17, 2.1.1.71), 1 protein: a 1,2-diacyl-sn-glycero-3-phosphoethanolamine + S-adenosyl-L-methionine = a 1,2-diacyl-sn-glycero-3-phospho-N-methylethanolamine + S-adenosyl-L-homocysteine + H(+); a 1,2-diacyl-sn-glycero-3-phospho-N-methylethanolamine + S-adenosyl-L-methionine = a 1,2-diacyl-sn-glycero-3-phospho-N,N-dimethylethanolamine + S-adenosyl-L-homocysteine + H(+); a 1,2-diacyl-sn-glycero-3-phospho-N,N-dimethylethanolamine + S-adenosyl-L-methionine = a 1,2-diacyl-sn-glycero-3-phosphocholine + S-adenosyl-L-homocysteine + H(+)
- Phosphatidylethanolamine N-methyltransferase A (EC 2.1.1.17, 2.1.1.71), 1 protein: a 1,2-diacyl-sn-glycero-3-phospho-N-methylethanolamine + S-adenosyl-L-methionine = a 1,2-diacyl-sn-glycero-3-phospho-N,N-dimethylethanolamine + S-adenosyl-L-homocysteine + H(+); a 1,2-diacyl-sn-glycero-3-phospho-N,N-dimethylethanolamine + S-adenosyl-L-methionine = a 1,2-diacyl-sn-glycero-3-phosphocholine + S-adenosyl-L-homocysteine + H(+); a 1,2-diacyl-sn-glycero-3-phosphoethanolamine + S-adenosyl-L-methionine = a 1,2-diacyl-sn-glycero-3-phospho-N-methylethanolamine + S-adenosyl-L-homocysteine + H(+)
- Phosphatidylethanolamine N-methyltransferase B (EC 2.1.1.17, 2.1.1.71), 1 protein: a 1,2-diacyl-sn-glycero-3-phospho-N-methylethanolamine + S-adenosyl-L-methionine = a 1,2-diacyl-sn-glycero-3-phospho-N,N-dimethylethanolamine + S-adenosyl-L-homocysteine + H(+); a 1,2-diacyl-sn-glycero-3-phospho-N,N-dimethylethanolamine + S-adenosyl-L-methionine = a 1,2-diacyl-sn-glycero-3-phosphocholine + S-adenosyl-L-homocysteine + H(+); a 1,2-diacyl-sn-glycero-3-phosphoethanolamine + S-adenosyl-L-methionine = a 1,2-diacyl-sn-glycero-3-phospho-N-methylethanolamine + S-adenosyl-L-homocysteine + H(+)

Sub-pathway: phosphocholine from choline
Step 1 of 1:
- Choline kinase alpha (EC 2.7.1.32, 2.7.1.82), 3 proteins: choline + ATP = phosphocholine + ADP + H(+); ethanolamine + ATP = phosphoethanolamine + ADP + H(+); L-tyrosyl-[protein] + ATP = O-phospho-L-tyrosyl-[protein] + ADP + H(+)
- Choline kinase (EC 2.7.1.32), 2 proteins: choline + ATP = phosphocholine + ADP + H(+)
- Probable choline kinase 2 (EC 2.7.1.32), 1 protein: choline + ATP = phosphocholine + ADP + H(+)
- Probable choline kinase 3 (EC 2.7.1.32), 1 protein: choline + ATP = phosphocholine + ADP + H(+)
- Probable choline kinase 1 (EC 2.7.1.32), 1 protein: choline + ATP = phosphocholine + ADP + H(+)
- Choline kinase A2 (EC 2.7.1.32, 2.7.1.82), 1 protein: choline + ATP = phosphocholine + ADP + H(+); ethanolamine + ATP = phosphoethanolamine + ADP + H(+)
- Choline kinase B2 (EC 2.7.1.32), 1 protein: choline + ATP = phosphocholine + ADP + H(+)

Sub-pathway: phosphocholine from phosphoethanolamine
Members:
- Phosphoethanolamine N-methyltransferase 1 (EC 2.1.1.103), 1 protein: phosphoethanolamine + S-adenosyl-L-methionine = N-methylethanolamine phosphate + S-adenosyl-L-homocysteine + H(+)
- Phosphoethanolamine N-methyltransferase 2 (EC 2.1.1.103), 1 protein: N-methylethanolamine phosphate + S-adenosyl-L-methionine = N,N-dimethylethanolamine phosphate + S-adenosyl-L-homocysteine + H(+); N,N-dimethylethanolamine phosphate + S-adenosyl-L-methionine = phosphocholine + S-adenosyl-L-homocysteine + H(+)
- Phosphoethanolamine N-methyltransferase (EC 2.1.1.103), 1 protein: phosphoethanolamine + S-adenosyl-L-methionine = N-methylethanolamine phosphate + S-adenosyl-L-homocysteine + H(+); N-methylethanolamine phosphate + S-adenosyl-L-methionine = N,N-dimethylethanolamine phosphate + S-adenosyl-L-homocysteine + H(+); N,N-dimethylethanolamine phosphate + S-adenosyl-L-methionine = phosphocholine + S-adenosyl-L-homocysteine + H(+)
Step 1 of 1:
- Phosphoethanolamine N-methyltransferase 1 (EC 2.1.1.103), 3 proteins: phosphoethanolamine + S-adenosyl-L-methionine = N-methylethanolamine phosphate + S-adenosyl-L-homocysteine + H(+); N-methylethanolamine phosphate + S-adenosyl-L-methionine = N,N-dimethylethanolamine phosphate + S-adenosyl-L-homocysteine + H(+); N,N-dimethylethanolamine phosphate + S-adenosyl-L-methionine = phosphocholine + S-adenosyl-L-homocysteine + H(+)
- Phosphoethanolamine N-methyltransferase (EC 2.1.1.103), 2 proteins: phosphoethanolamine + S-adenosyl-L-methionine = N-methylethanolamine phosphate + S-adenosyl-L-homocysteine + H(+); N-methylethanolamine phosphate + S-adenosyl-L-methionine = N,N-dimethylethanolamine phosphate + S-adenosyl-L-homocysteine + H(+); N,N-dimethylethanolamine phosphate + S-adenosyl-L-methionine = phosphocholine + S-adenosyl-L-homocysteine + H(+)
- Phosphoethanolamine N-methyltransferase 2 (EC 2.1.1.103), 1 protein: phosphoethanolamine + S-adenosyl-L-methionine = N-methylethanolamine phosphate + S-adenosyl-L-homocysteine + H(+); N-methylethanolamine phosphate + S-adenosyl-L-methionine = N,N-dimethylethanolamine phosphate + S-adenosyl-L-homocysteine + H(+); N,N-dimethylethanolamine phosphate + S-adenosyl-L-methionine = phosphocholine + S-adenosyl-L-homocysteine + H(+)
- Phosphoethanolamine N-methyltransferase 3 (EC 2.1.1.103), 1 protein: phosphoethanolamine + S-adenosyl-L-methionine = N-methylethanolamine phosphate + S-adenosyl-L-homocysteine + H(+); N-methylethanolamine phosphate + S-adenosyl-L-methionine = N,N-dimethylethanolamine phosphate + S-adenosyl-L-homocysteine + H(+); N,N-dimethylethanolamine phosphate + S-adenosyl-L-methionine = phosphocholine + S-adenosyl-L-homocysteine + H(+)

Sub-pathway: phosphatidylcholine from phosphocholine
Step 1 of 2:
- Choline-phosphate cytidylyltransferase A (EC 2.7.7.15), 4 proteins: phosphocholine + CTP + H(+) = CDP-choline + diphosphate
- Choline-phosphate cytidylyltransferase B (EC 2.7.7.15), 3 proteins: phosphocholine + CTP + H(+) = CDP-choline + diphosphate
- Choline-phosphate cytidylyltransferase (EC 2.7.7.15), 2 proteins: phosphocholine + CTP + H(+) = CDP-choline + diphosphate
- Choline-phosphate cytidylyltransferase 1 (EC 2.7.7.15), 1 protein: phosphocholine + CTP + H(+) = CDP-choline + diphosphate
- Choline-phosphate cytidylyltransferase 2 (EC 2.7.7.15), 1 protein: phosphocholine + CTP + H(+) = CDP-choline + diphosphate
- Putative choline-phosphate cytidylyltransferase (EC 2.7.7.15), 1 protein: phosphocholine + CTP + H(+) = CDP-choline + diphosphate
Step 2 of 2:
- Cholinephosphotransferase 1 (EC 2.7.8.2), 8 proteins: CDP-choline + a 1,2-diacyl-sn-glycerol = a 1,2-diacyl-sn-glycero-3-phosphocholine + CMP + H(+); 1-octadecanoyl-2-(5Z,8Z,11Z,14Z-eicosatetraenoyl)-sn-glycerol + CDP-choline = 1-octadecanoyl-2-(5Z,8Z,11Z,14Z-eicosatetraenoyl)-sn-glycero-3-phosphocholine + CMP + H(+); 1-hexadecanoyl-2-(9Z-octadecenoyl)-sn-glycerol + CDP-choline = 1-hexadecanoyl-2-(9Z-octadecenoyl)-sn-glycero-3-phosphocholine + CMP + H(+); 1-hexadecanoyl-2-(4Z,7Z,10Z,13Z,16Z,19Z-docosahexaenoyl)-sn-glycerol + CDP-choline = 1-hexadecanoyl-2-(4Z,7Z,10Z,13Z,16Z,19Z-docosahexaenoyl)-sn-glycero-3-phosphocholine + CMP + H(+); 1,2-dioctanoyl-sn-glycerol + CDP-choline = 1,2-dioctanoyl-sn-glycero-3-phosphocholine + CMP + H(+)
- Choline/ethanolaminephosphotransferase 1 (EC 2.7.8.1, 2.7.8.2, 2.7.8.22), 6 proteins: CDP-ethanolamine + a 1,2-diacyl-sn-glycerol = a 1,2-diacyl-sn-glycero-3-phosphoethanolamine + CMP + H(+); CDP-choline + a 1,2-diacyl-sn-glycerol = a 1,2-diacyl-sn-glycero-3-phosphocholine + CMP + H(+); 1-O-alkyl-2-acyl-sn-glycerol + CDP-choline = a 1-O-alkyl-2-acyl-sn-glycero-3-phosphocholine + CMP + H(+); a 1-O-(1Z-alkenyl)-2-acyl-sn-glycerol + CDP-choline = a 1-O-(1Z-alkenyl)-2-acyl-sn-glycero-3-phosphocholine + CMP + H(+); 1,2-dioctanoyl-sn-glycerol + CDP-choline = 1,2-dioctanoyl-sn-glycero-3-phosphocholine + CMP + H(+); 1,2-didecanoyl-sn-glycerol + CDP-choline = 1,2-didecanoyl-sn-glycero-3-phosphocholine + CMP + H(+); CDP-choline + 1,2-di-(9Z-octadecenoyl)-sn-glycerol = 1,2-di-(9Z-octadecenoyl)-sn-glycero-3-phosphocholine + CMP + H(+); 1-hexadecanoyl-2-(9Z-octadecenoyl)-sn-glycerol + CDP-choline = 1-hexadecanoyl-2-(9Z-octadecenoyl)-sn-glycero-3-phosphocholine + CMP + H(+); CDP-ethanolamine + 1,2-di-(9Z-octadecenoyl)-sn-glycerol = 1,2-di-(9Z-octadecenoyl)-sn-glycero-3-phosphoethanolamine + CMP + H(+); 1-hexadecanoyl-2-(9Z-octadecenoyl)-sn-glycerol + CDP-ethanolamine = 1-hexadecanoyl-2-(9Z-octadecenoyl)-sn-glycero-3-phosphoethanolamine + CMP + H(+); 1-hexadecanoyl-2-(4Z,7Z,10Z,13Z,16Z,19Z-docosahexaenoyl)-sn-glycerol + CDP-choline = 1-hexadecanoyl-2-(4Z,7Z,10Z,13Z,16Z,19Z-docosahexaenoyl)-sn-glycero-3-phosphocholine + CMP + H(+); 1,2-di-(9Z-hexadecenoyl)-sn-glycerol + CDP-choline = 1,2-di-(9Z-hexadecenoyl)-sn-glycero-3-phosphocholine + CMP + H(+); 1,2-di-(9Z-hexadecenoyl)-sn-glycerol + CDP-ethanolamine = 1,2-di-(9Z-hexadecenoyl)-sn-glycero-3-phosphoethanolamine + CMP + H(+); 1-O-hexadecyl-2-acetyl-sn-glycerol + CDP-choline = 1-O-hexadecyl-2-acetyl-sn-glycero-3-phosphocholine + CMP + H(+); 1-O-hexadecyl-2-(5Z,8Z,11Z,14Z-eicosatetraenoyl)-sn-glycerol + CDP-choline = 1-O-hexadecyl-2-(5Z,8Z,11Z,14Z)-eicosatetraenoyl-sn-glycero-3-phosphocholine + CMP + H(+)
- Choline/ethanolaminephosphotransferase 1 (EC 2.7.8.1, 2.7.8.2), 2 proteins: CDP-ethanolamine + a 1,2-diacyl-sn-glycerol = a 1,2-diacyl-sn-glycero-3-phosphoethanolamine + CMP + H(+); CDP-choline + a 1,2-diacyl-sn-glycerol = a 1,2-diacyl-sn-glycero-3-phosphocholine + CMP + H(+)
- Choline/ethanolaminephosphotransferase 2 (EC 2.7.8.1, 2.7.8.2), 1 protein: CDP-ethanolamine + a 1,2-diacyl-sn-glycerol = a 1,2-diacyl-sn-glycero-3-phosphoethanolamine + CMP + H(+); CDP-choline + a 1,2-diacyl-sn-glycerol = a 1,2-diacyl-sn-glycero-3-phosphocholine + CMP + H(+)
